Th_differentiation (GINsim logical model, repository massyah/GRN-analysis)

This logical model integrates the documented cross-regulations between key transcription factors and the relevant signalling pathways controlling Th cell differentiation.
Using a reduction method and other analysis tools, we could show that this model generate specific stable states corresponding to canonical Th1, Th2, Th17 and Treg subtypes, which coexist with other transient hybrid cell types that co-express combinations of Th1, Th2, Treg and Th17 markers in an environment-dependent fashion. 
The dynamical analysis of this model thereby provides novel insights into the heterogeneity and plasticity of late Th cell lineages.  
Furthermore, this model enables in silico investigation of the nature of Th subtypes, as well as of potentially novel differentiation or reprogrammation pathways.


Species
- IL2: levels 0-1. Interleukine 2 is one of the most actively studied cytokines (for a review, see Kim et al, 2006).  Its production requires NFAT (blocked by FOXP3) but not proliferation (unlike assumed for other cytokines). According to (Villarino et al, 2007), STAT5 (activated by IL2/4/15) and STAT6 (activated by IL4) cooperate to inhibit IL2 production. RelA has been shown to induce IL-2 expression following transient overexpression (Rao et al, 2003).  According to (Hwang et al, 2005), Tbet cooperates with relA (a NFkB subunits to inhibit IL2. Hence, the interaction from NFKB onto  IL2  has a context-depende
- TGFBR: levels 0-1. Upon ligand binding, the TGF-beta receptor activates SMAD3.
- IL27R: levels 0-1. The IL-27 receptor requires the IL27RA and GP130 subchains and activates STAT1 and STAT3 upon binding.
- IFNGR2: levels 0-1. IFNGR2 is a subchain of the IFN-gamma receptor.
- STAT4: levels 0-1. STAT4 is activated by IL-12 receptor and inhibited by GATA3. Mendoza et al (2006) proposed it as intermediate in IFN-gamma inhibition by GATA3.
- SMAD3: levels 0-1. SMAD3 is activated by TGF- beta receptor and involved in the activation of IL2RA and FOXP3.
- common gamma chain: symbol CGC; levels 0-1. The Common Gamma Chain (IL2RG), is shared by several cytokine receptors (IL2R, IL4R, IL15R and IL21R).
- IL6_e: levels 0-1. External source of interleukine-6.
- TCR: levels 0-1. T Cell Receptor, activated by antigen presentation.
- GP130: levels 0-1. Glycoprotein 130 (IL-6 Signal Transducer) forms a complex with binded receptor of the IL-6 familly.  It is required for signal transduction of these receptors (IL6R, IL21R, IL23R and IL27R in this model).
- IL27RA: levels 0-1. IL-27 receptor alpha is a subchain of the IL-27 receptor.
- IL10R: levels 0-1. The IL-10 receptor requires the IL10RA and IL10RB subchains, and activates STAT3 upon binding.
- IL15_e: levels 0-1. External source of interleukine-15.
- IL15RA: levels 0-1. IL-15 receptor alpha is a subchain of the IL-15 receptor.
- IFNG_e: levels 0-1. External source of interferon-gamma.
- NFAT: levels 0-1. The Nuclear Factor of Activated T cells (NFAT) familly of transcription factors encompass 5 members.  The nucleus localisation of NFATc1 to NFATc4 depends on the presence of calcineurin (and thus of the TCR activation). This node represents the presence of NFAT (and AP1) in the nucleus.
- IL12RB1: levels 0-2. IL-12 receptor beta 1 is a subchain of the IL-12 and IL-23 receptors. According to (Kano et al, 2007), IRF1 promotes higher level of IL12RB1, which is required for IL-12 signalling, but not for IL-23.
- IL4R: levels 0-2. The IL-4 receptor requires the CGC and IL4RA subchains and activates STAT6 and STAT5 upon binding.
- IL12R: levels 0-1. The IL-12 receptor requires the IL12RB1 (at high level) and IL12RB2 subchains and activates STAT4 upon binding.
- IL17: levels 0-1. IL17 cytokines are produced by TGFb+IL6 induced Th17 cells when stimulated by IL23 and (IL18 or IL1b). STAT3 and RORGT activate IL17 cooperatively. The action of RORGT can be blocked by FOXP3 (Zhou et al, 2008). STAT3 and NFkB are required to activate IL17. IL2 inhibits IL17 through STAT5. STAT1, STAT5 and STAT6 can bind on the IL17 promoter.  An inhibitory effect for Tbet and IL4 has also been reported.  Coexpression of IL17 and IFNg has been observed, indicating that these inhibitions may be overcomed.
- STAT3: levels 0-1. STAT3 is activated by IL-6, IL-21, IL-23, IL-27 and IL-10 receptors.
- IRF1: levels 0-1. IRF1 is required for the activation of IL12RB1 and for the inhibition of IL4 by STAT1.
- IFNBR: levels 0-1. Upon ligand binding, the IFN-beta receptor activates STAT1.
- IL2RA: levels 0-1. IL-2 receptor alpha (CD25) is the high affinity subchain of the IL-2 receptor.  According to (Kim et al, 2006), it is activated by NFAT, SMAD3, NFKB and STAT5.  It is also activated by FOXP3 in CD4+CD25+ Treg.  Its presence enables higher activation of the IL-2 receptor.
- IFNG: levels 0-1. The gamma interferon is produced by active Th1 cells.  Its production requires NFAT (blocked by FOXP3), cell proliferation, and either IL12 (through STAT4) or Tbet (in cooperation with RUNX3).  It is inhibited by STAT3.
- IL4_e: levels 0-1. External source of interleukine-4.
- IL10RB: levels 0-1. IL10 receptor beta is a subchain of the IL-10 receptor.
- IL27_e: levels 0-1. External source of interleukine-27.
- IL2R: levels 0-2. The IL-2 receptor requires the CGC and IL2RB subchains, and activates STAT5 upon binding.  The IL2RA subchain is needed for the high affinity response.
- IL6RA: levels 0-1. IL-6 receptor alpha is a subchain of the IL-6 receptor.
- TBET: levels 0-1. T-bet (TBX21) is the main transcription factor of the Th1 lineage.  It is activated by STAT1, self-maintained and inhibited by GATA3.
- IL21R: levels 0-1. The IL-21 receptor requires the GP130 and CGC subchains, and activates STAT3 upon binding.
- IL10_e: levels 0-1. External source of interleukine-10.
- FOXP3: levels 0-1. Foxp3 is the main known marker of regulatory T cells.  It is activated by NFAT, TGF-beta (through Smad3, see Tone et al, 2008) and STAT5 (see Yao et al, 2007).  It is inhibited by STAT1 (binding site observed in Floess et al, 2007), STAT3 (Yao et al, 2007) and RORgt. We asumme that Foxp3 can maintain its own expression (binding sites observed in Floess et al, 2007) in presence of NFAT and STAT5. We also assume that STAT3 and RORgt cooperate to inhibit Foxp3.
- RUNX3: levels 0-1. RUNX3 is activated by T-bet, with which it cooperates to activate IFN-gama and inhibit IL-4.
- IFNGR: levels 0-1. The IFN-gamma receptor requires the IFNGR1 and IFNGR2 subchains and activates STAT1 upon binding.
- APC: levels 0-1. Antigen Presenting Cell.  This input node denotes proper presentation of an antigen recognised by the Th TCR.
- IL10: levels 0-1. Interleukine-10 is activated by GATA3 and STAT3.  As for other cytokines, its production requires NFAT and proliferation.
- IL23: levels 0-1. Interleukines 21 and 23 are sequentially  activated by IL6 through STAT3 (see Zhou et al, 2007).  As for other cytokines, their production requires NFAT and proliferation.
- IL15R: levels 0-2. The IL-15 receptor requires the CGC, IL15RA and IL2RB subchains and activates STAT5 upon binding.
- IL12_e: levels 0-1. External source of interleukine-12.
- IL2RB: levels 0-1. IL-2 receptor beta is a subchain of the IL-2 and IL-15 receptors.
- TGFB: levels 0-1. TGF-beta is believed to be important in regulation of the immune system by Treg cells and apparently block the activation of lymphocytes and some phagocytes. The mechanism leading to its expression in Treg cells is unknown.  Here, we assume an activation by FOXP3.
- IL4: levels 0-1. IL4 is produced by Th2 cells.  Its production requires NFAT (blocked by FOXP3, see Bettelli et al, 2005), proliferation and GATA3.  it is inhibited by Tbet (cooperating with RUNX3, see Djuretic et al, 2007) and IRF1 (Elser et al, 2002).
- IL12RB2: levels 0-1. IL-12 receptor beta 2 is a subchain of the IL-12 receptor. According to (Szabo et al, 1997), STAT6 blocks the IL12 pathway by inhibiting IL12RB2.
- STAT6: levels 0-1. STAT6 is activated by IL-4 receptor.
- IL21_e: levels 0-1. External source of interleukine-21.
- GATA3: levels 0-1. GATA3 is the main transcription factor of the Th2 lineage.  It is activated by STAT6, self-maintained and inhibited by Tbet.
- STAT1: levels 0-1. STAT1 is activated by IL-27, IFN-beta and IFN-gamma receptors.
- IL4RA: levels 0-2. IL-4 receptor alpha is a subchain of the IL-4 receptor. IL-2 upregulates IL4RA expression in a STAT5 dependent way and thereby promotes augmented IL-4RA expression and priming for responsiveness to IL4 (LIao et al, 2008).
- CD28: levels 0-1. CD28 provides a co-stimulatory signal to the TCR, required for the activation of Th cells.
- IKB: levels 0-1. The  NF-kappa B inhibitor I-kappa B is inhibited by the TCR signal.
- STAT5: levels 0-2. STAT5 is activated by IL-4, IL-15 and IL-2 receptors. A high level of IL2R promotes a high level of STAT5, required to activate cell proliferation.
- IL23R: levels 0-1. The IL-23 receptor requires the GP130 and IL12RB1 subchains and activates STAT3 upon binding. According to (Ivanov et al, 2007), STAT3 and RORgt are needed for its expression (most likely for the expression of its subchains).
- NFKB: levels 0-1. NF-kappa B is inhibited by I-kappa B and Foxp3 (according to Bettelli et al, 2005). The NF-kB family is composed is composed of  NF-kB1, NF-kB2, RelA, RelB and c-Rel. c-Rel has been solidly implicated in the regulation of IL-2 transcription by chromatin remodelling accross the IL-2 gene (Rao et al, 2003). Other components such as RelA were shown to induce IL-2 expression following transient overexpression.  Hence, the interaction from NFKB onto  IL2  has a context-dependent sign.
- IFNGR1: levels 0-1. IFNGR1 is a subchain of the IFN-gamma receptor.
- RORGT: levels 0-1. RORGT is a key actor in Th17 differentiation.  According to (Zhou et al, 2007), RORgt is activated by TGFb + STAT3 (activated by interleukines 6, 21 and 23). Here, we assume that RORgt is self-regulated (as the other master regulators).
- IL2_e: levels 0-1. External source of interleukine-2.
- proliferation: levels 0-1. This component denotes that the cell proliferation has been activated.  It is used as a switch required for the expression of most cytokines. It is activated by IL2 through STAT5 (see Moriggl et al, 1999).
- IL6R: levels 0-1. The IL-6 receptor requires the IL6RA and GP130 subchains and activates STAT3 upon binding.
- IFNB_e: levels 0-1. External source of interferon-beta.
- TGFB_e: levels 0-1. External source of Transforming Growth Factor beta.
- IL23_e: levels 0-1. External source of interleukine-23.
- IL21: levels 0-1. Interleukines 21 and 23 are sequentially  activated by IL6 through STAT3 (see Zhou et al, 2007).  As for other cytokines, their production requires NFAT and proliferation.
- IL10RA: levels 0-1. IL10 receptor alpha is a subchain of the IL-10 receptor.

Logical rules
- IL2: level 1 if active inputs are exactly {NFAT, NFKB}; level 1 if active inputs are exactly {NFAT, NFKB, STAT6}; level 1 if active inputs are exactly {NFAT, STAT5, NFKB}; level 1 if active inputs are exactly {NFAT}; level 1 if active inputs are exactly {NFAT, STAT6}; level 1 if active inputs are exactly {NFAT, TBET}; level 1 if active inputs are exactly {NFAT, TBET, STAT6}; level 1 if active inputs are exactly {STAT5, NFAT}; level 1 if active inputs are exactly {STAT5, NFAT, TBET}; level 1 if active inputs are exactly {NFKB}; level 1 if active inputs are exactly {NFKB, STAT6}; level 1 if active inputs are exactly {FOXP3, NFKB}; level 1 if active inputs are exactly {FOXP3, NFKB, STAT6}; level 1 if active inputs are exactly {NFAT, FOXP3, NFKB}; level 1 if active inputs are exactly {NFAT, FOXP3, NFKB, STAT6}; level 1 if active inputs are exactly {STAT5, NFKB}; level 1 if active inputs are exactly {STAT5, FOXP3, NFKB}; level 1 if active inputs are exactly {STAT5, NFAT, FOXP3, NFKB}; otherwise 0
   inputs: NFAT (activates), TBET (inhibits), FOXP3 (inhibits), STAT6 (inhibits), STAT5 (inhibits), NFKB (regulates)
   PMID 12646638
- TGFBR: level 1 if active inputs are exactly {TGFB}; level 1 if active inputs are exactly {TGFB, TGFB_e}; level 1 if active inputs are exactly {TGFB_e}; otherwise 0
   inputs: TGFB (activates), TGFB_e (activates)
- IL27R: level 1 if active inputs are exactly {GP130, IL27_e, IL27RA}; otherwise 0
   inputs: GP130 (activates), IL27RA (activates), IL27_e (activates)
- STAT4: level 1 if active inputs are exactly {IL12R}; otherwise 0
   inputs: IL12R (activates), GATA3 (inhibits)
- SMAD3: level 1 if active inputs are exactly {TGFBR}; otherwise 0
   inputs: TGFBR (activates)
- TCR: level 1 if active inputs are exactly {APC}; otherwise 0
   inputs: APC (activates)
- IL10R: level 1 if active inputs are exactly {IL10RB, IL10RA, IL10}; level 1 if active inputs are exactly {IL10RB, IL10RA, IL10_e}; level 1 if active inputs are exactly {IL10RB, IL10RA, IL10_e, IL10}; otherwise 0
   inputs: IL10RB (activates), IL10_e (activates), IL10 (activates), IL10RA (activates)
- NFAT: level 1 if active inputs are exactly {TCR, CD28}; otherwise 0
   inputs: TCR (activates), CD28 (activates)
- IL12RB1: level 1 if active inputs are exactly {}; level 2 if active inputs are exactly {IRF1}; otherwise 0
   inputs: IRF1 (activates)
- IL4R: level 1 if active inputs are exactly {IL4_e, CGC, IL4RA (threshold 1)}; level 1 if active inputs are exactly {IL4, CGC, IL4RA (threshold 1)}; level 1 if active inputs are exactly {IL4, IL4_e, CGC, IL4RA (threshold 1)}; level 2 if active inputs are exactly {IL4_e, CGC, IL4RA (threshold 2)}; level 2 if active inputs are exactly {IL4, CGC, IL4RA (threshold 2)}; level 2 if active inputs are exactly {IL4, IL4_e, CGC, IL4RA (threshold 2)}; otherwise 0
   inputs: common gamma chain (activates), IL4_e (activates), IL4 (activates), IL4RA (activates), IL4RA (activates)
- IL12R: level 1 if active inputs are exactly {IL12RB1 (threshold 2), IL12RB2, IL12_e}; otherwise 0
   inputs: IL12RB1 (activates), IL12_e (activates), IL12RB2 (activates)
- IL17: level 1 if active inputs are exactly {NFKB, STAT3, RORGT, proliferation, NFAT}; otherwise 0
   inputs: NFAT (activates), STAT3 (activates), FOXP3 (inhibits), STAT6 (inhibits), STAT1 (inhibits), STAT5 (inhibits), NFKB (activates), RORGT (activates), proliferation (activates)
- STAT3: level 1 if active inputs are exactly {IL6R}; level 1 if active inputs are exactly {IL6R, IL21R}; level 1 if active inputs are exactly {IL6R, IL27R}; level 1 if active inputs are exactly {IL6R, IL27R, IL21R}; level 1 if active inputs are exactly {IL6R, IL23R}; level 1 if active inputs are exactly {IL6R, IL23R, IL21R}; level 1 if active inputs are exactly {IL6R, IL23R, IL27R}; level 1 if active inputs are exactly {IL6R, IL23R, IL27R, IL21R}; level 1 if active inputs are exactly {IL6R, IL10R}; level 1 if active inputs are exactly {IL6R, IL10R, IL21R}; level 1 if active inputs are exactly {IL6R, IL10R, IL27R}; level 1 if active inputs are exactly {IL6R, IL10R, IL27R, IL21R}; level 1 if active inputs are exactly {IL6R, IL10R, IL23R}; level 1 if active inputs are exactly {IL6R, IL10R, IL23R, IL21R}; level 1 if active inputs are exactly {IL6R, IL10R, IL23R, IL27R}; level 1 if active inputs are exactly {IL6R, IL10R, IL23R, IL27R, IL21R}; level 1 if active inputs are exactly {IL10R}; level 1 if active inputs are exactly {IL10R, IL21R}; level 1 if active inputs are exactly {IL10R, IL27R}; level 1 if active inputs are exactly {IL10R, IL27R, IL21R}; level 1 if active inputs are exactly {IL10R, IL23R}; level 1 if active inputs are exactly {IL10R, IL23R, IL21R}; level 1 if active inputs are exactly {IL10R, IL23R, IL27R}; level 1 if active inputs are exactly {IL10R, IL23R, IL27R, IL21R}; level 1 if active inputs are exactly {IL21R}; level 1 if active inputs are exactly {IL27R, IL21R}; level 1 if active inputs are exactly {IL23R, IL21R}; level 1 if active inputs are exactly {IL23R, IL27R, IL21R}; level 1 if active inputs are exactly {IL23R}; level 1 if active inputs are exactly {IL23R, IL27R}; level 1 if active inputs are exactly {IL27R}; otherwise 0
   inputs: IL27R (activates), IL10R (activates), IL21R (activates), IL23R (activates), IL6R (activates)
- IRF1: level 1 if active inputs are exactly {STAT1}; otherwise 0
   inputs: STAT1 (activates)
- IFNBR: level 1 if active inputs are exactly {IFNB_e}; otherwise 0
   inputs: IFNB_e (activates)
- IL2RA: level 1 if active inputs are exactly {SMAD3, NFAT}; level 1 if active inputs are exactly {SMAD3, STAT5, NFAT}; level 1 if active inputs are exactly {SMAD3, FOXP3, NFAT}; level 1 if active inputs are exactly {SMAD3, FOXP3, STAT5, NFAT}; level 1 if active inputs are exactly {SMAD3, NFKB, NFAT}; level 1 if active inputs are exactly {SMAD3, NFKB, STAT5, NFAT}; level 1 if active inputs are exactly {SMAD3, NFKB, FOXP3, NFAT}; level 1 if active inputs are exactly {SMAD3, NFKB, FOXP3, STAT5, NFAT}; level 1 if active inputs are exactly {FOXP3, NFAT}; level 1 if active inputs are exactly {NFKB, FOXP3, NFAT}; level 1 if active inputs are exactly {STAT5, NFAT}; level 1 if active inputs are exactly {FOXP3, STAT5, NFAT}; level 1 if active inputs are exactly {NFKB, STAT5, NFAT}; level 1 if active inputs are exactly {NFKB, FOXP3, STAT5, NFAT}; level 1 if active inputs are exactly {NFKB, NFAT}; otherwise 0
   inputs: SMAD3 (activates), NFAT (activates), FOXP3 (activates), STAT5 (activates), NFKB (activates)
- IFNG: level 1 if active inputs are exactly {proliferation, TBET, RUNX3, NFAT}; level 1 if active inputs are exactly {proliferation, STAT4, TBET, RUNX3, NFAT}; level 1 if active inputs are exactly {NFAT, proliferation, STAT4}; level 1 if active inputs are exactly {RUNX3, NFAT, proliferation, STAT4}; level 1 if active inputs are exactly {TBET, NFAT, proliferation, STAT4}; otherwise 0
   inputs: STAT4 (activates), NFAT (activates), STAT3 (inhibits), TBET (activates), FOXP3 (inhibits), RUNX3 (activates), proliferation (activates)
- IL2R: level 1 if active inputs are exactly {CGC, IL2RB, IL2_e}; level 1 if active inputs are exactly {CGC, IL2RB, IL2}; level 1 if active inputs are exactly {CGC, IL2RB, IL2, IL2_e}; level 2 if active inputs are exactly {CGC, IL2RB, IL2RA, IL2_e}; level 2 if active inputs are exactly {CGC, IL2RB, IL2RA, IL2}; level 2 if active inputs are exactly {CGC, IL2RB, IL2RA, IL2, IL2_e}; otherwise 0
   inputs: IL2 (activates), common gamma chain (activates), IL2RA (activates), IL2RB (activates), IL2_e (activates)
- TBET: level 1 if active inputs are exactly {TBET}; level 1 if active inputs are exactly {TBET, STAT1}; level 1 if active inputs are exactly {STAT1}; otherwise 0
   inputs: TBET (activates), GATA3 (inhibits), STAT1 (activates)
- IL21R: level 1 if active inputs are exactly {CGC, GP130, IL21_e}; level 1 if active inputs are exactly {CGC, GP130, IL21}; level 1 if active inputs are exactly {CGC, GP130, IL21, IL21_e}; otherwise 0
   inputs: common gamma chain (activates), GP130 (activates), IL21_e (activates), IL21 (activates)
- FOXP3: level 1 if active inputs are exactly {NFAT, SMAD3, STAT5}; level 1 if active inputs are exactly {NFAT, SMAD3, STAT3, STAT5}; level 1 if active inputs are exactly {NFAT, RORGT, SMAD3, STAT5}; level 1 if active inputs are exactly {NFAT, SMAD3, STAT5, FOXP3}; level 1 if active inputs are exactly {NFAT, SMAD3, STAT3, STAT5, FOXP3}; level 1 if active inputs are exactly {NFAT, RORGT, SMAD3, STAT5, FOXP3}; level 1 if active inputs are exactly {NFAT, STAT5, FOXP3}; level 1 if active inputs are exactly {NFAT, STAT3, STAT5, FOXP3}; level 1 if active inputs are exactly {NFAT, RORGT, STAT5, FOXP3}; level 1 if active inputs are exactly {STAT3, FOXP3, RORGT, NFAT, STAT5}; level 1 if active inputs are exactly {STAT3, FOXP3, RORGT, NFAT, STAT5, SMAD3}; level 1 if active inputs are exactly {STAT1, FOXP3, NFAT, STAT5}; level 1 if active inputs are exactly {STAT1, FOXP3, NFAT, STAT5, SMAD3}; level 1 if active inputs are exactly {STAT1, FOXP3, RORGT, NFAT, STAT5}; level 1 if active inputs are exactly {STAT1, FOXP3, RORGT, NFAT, STAT5, SMAD3}; level 1 if active inputs are exactly {STAT1, STAT3, FOXP3, NFAT, STAT5}; level 1 if active inputs are exactly {STAT1, STAT3, FOXP3, NFAT, STAT5, SMAD3}; level 1 if active inputs are exactly {STAT1, STAT3, FOXP3, RORGT, NFAT, STAT5}; level 1 if active inputs are exactly {STAT1, STAT3, FOXP3, RORGT, NFAT, STAT5, SMAD3}; otherwise 0
   inputs: SMAD3 (activates), NFAT (activates), STAT3 (inhibits), FOXP3 (activates), STAT1 (inhibits), STAT5 (activates), RORGT (inhibits)
- RUNX3: level 1 if active inputs are exactly {TBET}; otherwise 0
   inputs: TBET (activates)
- IFNGR: level 1 if active inputs are exactly {IFNGR1, IFNGR2, IFNG_e}; level 1 if active inputs are exactly {IFNG, IFNGR1, IFNGR2}; level 1 if active inputs are exactly {IFNG, IFNGR1, IFNGR2, IFNG_e}; otherwise 0
   inputs: IFNGR2 (activates), IFNG_e (activates), IFNG (activates), IFNGR1 (activates)
- IL10: level 1 if active inputs are exactly {NFAT, proliferation, GATA3}; level 1 if active inputs are exactly {GATA3, NFAT, proliferation, STAT3}; level 1 if active inputs are exactly {NFAT, proliferation, STAT3}; otherwise 0
   inputs: NFAT (activates), STAT3 (activates), GATA3 (activates), proliferation (activates)
- IL23: level 1 if active inputs are exactly {STAT3, proliferation, NFAT}; otherwise 0
   inputs: NFAT (activates), STAT3 (activates), proliferation (activates)
- IL15R: level 1 if active inputs are exactly {CGC, IL15RA, IL2RB, IL15_e}; otherwise 0
   inputs: common gamma chain (activates), IL15_e (activates), IL15RA (activates), IL2RB (activates)
- TGFB: level 1 if active inputs are exactly {FOXP3, proliferation, NFAT}; otherwise 0
   inputs: NFAT (activates), FOXP3 (activates), proliferation (activates)
- IL4: level 1 if active inputs are exactly {proliferation, GATA3, NFAT}; level 1 if active inputs are exactly {proliferation, RUNX3, GATA3, NFAT}; level 1 if active inputs are exactly {proliferation, TBET, GATA3, NFAT}; otherwise 0
   inputs: NFAT (activates), IRF1 (inhibits), TBET (inhibits), FOXP3 (inhibits), RUNX3 (inhibits), GATA3 (activates), proliferation (activates)
- IL12RB2: level 1 if active inputs are exactly {}; otherwise 0
   inputs: STAT6 (inhibits)
- STAT6: level 1 if active inputs are exactly {IL4R}; otherwise 0
   inputs: IL4R (activates)
- GATA3: level 1 if active inputs are exactly {GATA3}; level 1 if active inputs are exactly {STAT6, GATA3}; level 1 if active inputs are exactly {STAT6}; otherwise 0
   inputs: TBET (inhibits), STAT6 (activates), GATA3 (activates)
- STAT1: level 1 if active inputs are exactly {IFNBR}; level 1 if active inputs are exactly {IFNBR, IL27R}; level 1 if active inputs are exactly {IFNBR, IFNGR}; level 1 if active inputs are exactly {IFNBR, IFNGR, IL27R}; level 1 if active inputs are exactly {IFNGR}; level 1 if active inputs are exactly {IFNGR, IL27R}; level 1 if active inputs are exactly {IL27R}; otherwise 0
   inputs: IL27R (activates), IFNBR (activates), IFNGR (activates)
- IL4RA: level 1 if active inputs are exactly {}; level 2 if active inputs are exactly {STAT5 (threshold 2)}; otherwise 0
   inputs: STAT5 (activates)
   PMID 18820682
- CD28: level 1 if active inputs are exactly {APC}; otherwise 0
   inputs: APC (activates)
- IKB: level 1 if active inputs are exactly {}; otherwise 0
   inputs: TCR (inhibits)
- STAT5: level 2 if active inputs are exactly {IL2R (threshold 2), IL4R (threshold 1)}; level 2 if active inputs are exactly {IL2R (threshold 2), IL15R, IL4R (threshold 1)}; level 1 if active inputs are exactly {IL4R (threshold 1), IL15R}; level 1 if active inputs are exactly {IL2R (threshold 1), IL4R (threshold 1)}; level 1 if active inputs are exactly {IL2R (threshold 1), IL4R (threshold 1), IL15R}; level 1 if active inputs are exactly {IL15R}; level 1 if active inputs are exactly {IL4R (threshold 1)}; level 1 if active inputs are exactly {IL2R (threshold 1)}; level 1 if active inputs are exactly {IL2R (threshold 1), IL15R}; level 2 if active inputs are exactly {IL4R (threshold 2), IL2R (threshold 2)}; level 2 if active inputs are exactly {IL15R, IL4R (threshold 2), IL2R (threshold 2)}; level 2 if active inputs are exactly {IL2R (threshold 2)}; level 2 if active inputs are exactly {IL15R, IL2R (threshold 2)}; level 2 if active inputs are exactly {IL4R (threshold 2)}; level 2 if active inputs are exactly {IL4R (threshold 2), IL2R (threshold 1)}; level 2 if active inputs are exactly {IL15R, IL4R (threshold 2)}; level 2 if active inputs are exactly {IL15R, IL4R (threshold 2), IL2R (threshold 1)}; otherwise 0
   inputs: IL4R (activates), IL4R (activates), IL2R (activates), IL2R (activates), IL15R (activates)
- IL23R: level 1 if active inputs are exactly {IL12RB1, GP130, IL23_e, RORGT, STAT3}; level 1 if active inputs are exactly {IL23, IL12RB1, GP130, RORGT, STAT3}; level 1 if active inputs are exactly {IL23, IL12RB1, GP130, IL23_e, RORGT, STAT3}; otherwise 0
   inputs: GP130 (activates), IL12RB1 (activates), STAT3 (activates), IL23 (activates), RORGT (activates), IL23_e (activates)
- NFKB: level 1 if active inputs are exactly {}; otherwise 0
   inputs: FOXP3 (inhibits), IKB (inhibits)
   PMID 12646638
- RORGT: level 1 if active inputs are exactly {STAT3, TGFBR}; level 1 if active inputs are exactly {RORGT, TGFBR}; level 1 if active inputs are exactly {STAT3, RORGT}; level 1 if active inputs are exactly {STAT3, RORGT, TGFBR}; otherwise 0
   inputs: TGFBR (activates), STAT3 (activates), RORGT (activates)
- proliferation: level 1 if active inputs are exactly {STAT5 (threshold 2)}; level 1 if active inputs are exactly {STAT5 (threshold 2), proliferation}; level 1 if active inputs are exactly {proliferation}; otherwise 0
   inputs: STAT5 (activates), proliferation (activates)
- IL6R: level 1 if active inputs are exactly {GP130, IL6RA, IL6_e}; otherwise 0
   inputs: IL6_e (activates), GP130 (activates), IL6RA (activates)
- IL21: level 1 if active inputs are exactly {STAT3, proliferation, NFAT}; otherwise 0
   inputs: NFAT (activates), STAT3 (activates), proliferation (activates)